Long and the short of Huntington’s disease: how the sphingolipid profile is shifted in the caudate of advanced clinical cases
The long and the short of Huntington’s disease: how the sphingolipid profile is shifted in the caudate of advanced clinical cases. Gabrielle R. Phillips, et al. Brain Commun. 2022;4(1):fcab303. PMC8833324, F1

Sphingolipid metabolic pathways. Ceramide is the metabolic hub with synthesis available via the de novo pathway (blue), via the hydrolysis of sphingomyelin (orange) or via the salvage of more complex sphingolipids (red, lavender, forest green). Ceramides become glycosphingolipids via either conversion to glucosylceramide (lavender) or galactosylceramide (red). Ceramide synthases have been labelled to highlight their position in the pathways, with additional enzymes, numbered 1–16. 1, Serine palmitoyltransferase; 2, 3-ketosphinganine reductase; 3, dihydroceramide desaturase; 4, sphingomyelinase; 5, sphingomyelin synthase; 6, ceramide kinase; 7, ceramide phosphatase; 8, ceramidase; 9, sphingosine kinase; 10, sphingosine-1-phosphatase; 11, glucosylceramidase; 12, glucosylceramide synthase; 13, lactosylceramide synthase; 14, galactosylceramidase; 15, ceramide galactosyltransferase; 16, cerebroside sulphotransferase.
